Fabp1, Sec24c, Sec31a, Sec31b, Apob, Cd36, Vamp7 mouse PMID:20237389
Organism: Mus musculus
Type: Gene Ontology causal activity model

Steps, upstream to downstream:
1. activity of Fabp1 [PMID 20237389]
   is causally upstream of or within chylomicron assembly [PMID 20237389]

2. activity of Apob [PMID 20237389]
   is causally upstream of or within chylomicron assembly [PMID 20237389]

3. activity of Vamp7 [PMID 20237389]
   is causally upstream of or within chylomicron assembly [PMID 20237389]

4. activity of Cd36 [PMID 20237389]
   is causally upstream of or within chylomicron assembly [PMID 20237389]

5. activity of Fabp1 [PMID 20237389]
   is causally upstream of or within step 6 (vesicle budding from membrane) [PMID 20237389]

6. vesicle budding from membrane
   output: chylomicron [PMID 20237389]
Other statements:
- protein-containing complex (made of Apob, Cd36, Fabp1, Sec24c, Sec31a, Sec31b, Vamp7) [PMID 20237389]

Gene products: Apob, Cd36, Fabp1, Sec24c, Sec31a, Sec31b, Vamp7